RHEA:22688: glycine oxidase

Enzyme classification: EC 1.4.3.19, glycine oxidase
Equation: D-alanine + O2 + H2O = pyruvate + H2O2 + NH4(+)
Left side:
- D-alanine [D-alanine zwitterion]: CHEBI:57416; formula C3H7NO2, charge 0; SMILES C[C@@H]([NH3+])C(=O)[O-]
- O2 [dioxygen]: CHEBI:15379; formula O2, charge 0; SMILES O=O
- H2O [water]: CHEBI:15377; formula H2O, charge 0; SMILES O
Right side:
- pyruvate: CHEBI:15361; formula C3H3O3, charge -1; SMILES CC(=O)C(=O)[O-]
- H2O2 [hydrogen peroxide]: CHEBI:16240; formula H2O2, charge 0; SMILES OO
- NH4(+) [ammonium]: CHEBI:28938; formula H4N, charge 1; SMILES [NH4+]
Reaction SMILES (left to right): C[C@@H]([NH3+])C(=O)[O-].O=O.[H]O[H]>>CC(=O)C(=O)[O-].[H]OO[H].[H][N+]([H])([H])[H]
Status: approved, chemically balanced.
Gene Ontology function: GO:0043799 glycine oxidase activity
Cross-references: MetaCyc RXN-8672; KEGG R05861
Specific form of: a D-alpha-amino acid + O2 + H2O = a 2-oxocarboxylate + H2O2 + NH4(+) (RHEA:21816)

Enzymes curated in Swiss-Prot (23 proteins, 23 organisms):
- Bacillus subtilis (strain 168): thiO, Glycine oxidase (O31616; experimental; PMID:11744710, PMID:19864430, PMID:9827558)
- Caenorhabditis elegans: daao-1, D-amino-acid oxidase (Q95XG9; physiological direction left-to-right; experimental; PMID:17140416, PMID:20564561, PMID:20603179)
- Cryptococcus deuterogattii (strain R265) (Cryptococcus gattii VGII (strain R265)): DAO2, D-amino-acid oxidase 2 (A0A095C6S0; physiological direction left-to-right; experimental; PMID:26132227)
- Dictyostelium discoideum (Social amoeba): ddo-1, D-amino-acid oxidase (Q556W1; physiological direction left-to-right; experimental; PMID:29740415)
- Dugesia ryukyuensis (Freshwater planarian flatworm): daao, D-amino acid oxidase (T2HG31; physiological direction left-to-right; experimental; PMID:24434168)
- Geobacillus kaustophilus (strain HTA426): thiO, Glycine oxidase (Q5L2C2; experimental; PMID:17894345)
- Glutamicibacter protophormiae (Brevibacterium protophormiae): dao, D-amino-acid oxidase (Q7X2D3; physiological direction left-to-right; experimental; PMID:36889103)
- Homo sapiens (Human): DAO, D-amino-acid oxidase (P14920; physiological direction left-to-right; experimental; PMID:16616139, PMID:20567862, PMID:20603179, PMID:22203986, PMID:23219954, PMID:23391306, PMID:25701391, PMID:29326945, PMID:31799256, PMID:32730563, PMID:33484270, PMID:34041270, PMID:37558109, PMID:38035964)
- Mus musculus (Mouse): Dao, D-amino-acid oxidase (P18894; physiological direction left-to-right; experimental; PMID:1355365, PMID:20567862, PMID:20603179, PMID:33484270)
- Rasamsonia emersonii (Thermophilic fungus) (Talaromyces emersonii): DAO1, D-amino-acid oxidase (A0A499UB99; physiological direction left-to-right; experimental; PMID:31420577)
- Rattus norvegicus (Rat): Dao, D-amino-acid oxidase (O35078; physiological direction left-to-right; experimental; PMID:21981077, PMID:21700703)
- Rhodotorula toruloides (Yeast) (Rhodosporidium toruloides): DAO1, D-amino-acid oxidase (P80324; physiological direction left-to-right; experimental; PMID:12208501, PMID:15058991, PMID:15310841, PMID:17145127, PMID:18343336, PMID:19694805, PMID:21053050, PMID:26132227, PMID:34174417, PMID:8100225, PMID:9383984, PMID:12021281)
- Schizosaccharomyces pombe (strain 972 / ATCC 24843) (Fission yeast): dao1, D-amino-acid oxidase (Q9Y7N4; physiological direction left-to-right; experimental; PMID:22986818, PMID:23085840)
- Sus scrofa (Pig): DAO, D-amino-acid oxidase (P00371; physiological direction left-to-right; experimental; PMID:15058991, PMID:16751595, PMID:17469229, PMID:20603179, PMID:28592826, PMID:2904274)
- Trigonopsis variabilis (Yeast): DAO1, D-amino-acid oxidase (Q99042; physiological direction left-to-right; experimental; PMID:15058991, PMID:19909828, PMID:21053050, PMID:23157298, PMID:8100225)
- Zea mays (Maize): DAO, D-amino-acid oxidase (C0PBF8; physiological direction left-to-right; experimental; PMID:19267668)
- Bacillus licheniformis: thiO, Glycine oxidase (S5FMM4; by similarity)
- Caenorhabditis briggsae: daao-1, D-amino-acid oxidase (A8XJ44; physiological direction left-to-right; by similarity)
- Cavia porcellus (Guinea pig): DAO, D-amino-acid oxidase (Q9Z1M5; physiological direction left-to-right; by similarity)
- Cricetulus griseus (Chinese hamster) (Cricetulus barabensis griseus): DAO, D-amino-acid oxidase (Q9Z302; physiological direction left-to-right; by similarity)
- Komagataella phaffii (strain GS115 / ATCC 20864) (Yeast) (Pichia pastoris): DAO1, D-amino-acid oxidase (C4R4G9; physiological direction left-to-right; curator inference; PMID:20550580)
- Macaca fascicularis (Crab-eating macaque) (Cynomolgus monkey): DAO, D-amino-acid oxidase (A2V9Y8; physiological direction left-to-right; by similarity)
- Oryctolagus cuniculus (Rabbit): DAO, D-amino-acid oxidase (P22942; physiological direction left-to-right; by similarity)

Literature: PMID:31420577, PMID:11744710, PMID:16751595, PMID:29326945, PMID:9827558, PMID:26920475, PMID:19864430
